MNXR187701: reaction in the MetaNetX namespace

Reaction: L-tryptophyl-5'-AMP + ACP = Trp-Tryptophanyl-Carrier-Proteins + AMP
Not balanced or not checked.
Compounds:
- L-tryptophyl-5'-AMP (MNXM1100535; chebi:144939), C21H23N7O8P, charge -1, SMILES NC1=NC=NC2=C1N=CN2[C@@H]1O[C@H](COP(=O)([O-])OC(=O)[C@@H](N)CC2=CNC3=C2C=CC=C3)[C@@H](O)[C@H]1O
- ACP (MNXM740696; seedM:cpd11493)
- Trp-Tryptophanyl-Carrier-Proteins (MNXM1101046; seedM:cpd36577), C25H37N5O9PS*2, charge 1, SMILES [*][NH2+][C@@H](COP(=O)([O-])OCC(C)(C)[C@@H](O)C(=O)NCCC(=O)NCCSC(=O)[C@@H]([NH3+])CC1=CNC2=CC=CC=C12)C([*])=O
- AMP (MNXM728294; chebi:456215), C10H12N5O7P, charge -2, SMILES NC1=NC=NC2=C1N=CN2[C@@H]1O[C@H](COP(=O)([O-])[O-])[C@@H](O)[C@H]1O

The same reaction in each source database:
- ModelSEED rxn47899: ACP + (L-tryptophanyl)adenylate = AMP + H+ + Trp-Tryptophanyl-Carrier-Proteins
